Reaction: Oxaloacetate <-> Oxaloacetate (SABIO-RK)

Arabidopsis thaliana: enzyme, DIT2-1 (Q9FMF7). Source: Identifying and characterizing plastidic 2-oxoglutarate/malate and dicarboxylate transporters in Arabidopsis thaliana (PMID 12154133).
  Oxaloacetate => Oxaloacetate; rate law Michaelis-Menten; recombinant; 25 °C; Km(Oxaloacetate) 0.00023 M, concentration(Oxaloacetate) 0.05 M
  Oxaloacetate => Oxaloacetate; inhibited by Malate; rate law Competitive inhibition; recombinant; 25 °C; concentration(Malate) 0.001 M, concentration(Oxaloacetate) 0.05 M, Ki(Malate) 0.00018 M
  Oxaloacetate => Oxaloacetate; inhibited by 2-Oxoglutarate; rate law Competitive inhibition; recombinant; 25 °C; Ki(2-Oxoglutarate) 0.0014 M, concentration(2-Oxoglutarate) 0.001 M, concentration(Oxaloacetate) 0.05 M
Arabidopsis thaliana: enzyme, DIT1 (Q9LXV3). Source: Identifying and characterizing plastidic 2-oxoglutarate/malate and dicarboxylate transporters in Arabidopsis thaliana (PMID 12154133).
  Oxaloacetate => Oxaloacetate; rate law Michaelis-Menten; recombinant; 25 °C; concentration(Oxaloacetate) 0.05 M, Km(Oxaloacetate) 4.2e-05 M
  Oxaloacetate => Oxaloacetate; inhibited by Malate; rate law Competitive inhibition; recombinant; 25 °C; concentration(Malate) 0.001 M, concentration(Oxaloacetate) 0.05 M, Ki(Malate) 0.00025 M
  Oxaloacetate => Oxaloacetate; inhibited by 2-Oxoglutarate; rate law Competitive inhibition; recombinant; 25 °C; Ki(2-Oxoglutarate) 0.0001 M, concentration(Oxaloacetate) 0.05 M, concentration(2-Oxoglutarate) 0.001 M
Spinacia oleracea: enzyme, DIT1 (Q41364). Source: The Arabidopsis mutant dct is deficient in the plastidic glutamate/malate translocator DiT2 (PMID 12887583).
  Oxaloacetate => Oxaloacetate; rate law Michaelis-Menten; recombinant; pH 7.5, 22 °C; Km(Oxaloacetate) 4e-05 ± 1e-05 M
  Oxaloacetate => Oxaloacetate; inhibited by L-Malate; rate law Inhibition; recombinant; pH 7.5, 22 °C; Ki(L-Malate) 0.00042 ± 8e-05 M
Spinacia oleracea:
  Oxaloacetate => Oxaloacetate; rate law Inhibition; recombinant; pH 7.5, 22 °C; Ki(2-Oxoglutarate) 0.00018 ± 5e-05 M